Candidate Homo sapiens genes, from OCR of the figure and alias matching: CREB3L3, CREB3L2, PRKCB, CREB3L1, CREB5, CAMK2A, PRKCD, CAMK1G, ATF1, PRKCA, MAP2K2, RHOD, CAMK4, CALY, MAP2K1, ROCK1, CAMK1D, CREB3L4, PRKD3, CREB1, PRKCZ, CAMK2B, PRKCE, ROCK2, CAMK1, ATF2, CREM, KCNIP3, PRKCQ, CAMK2D, CREB3, GNAQ, MAPK1, PRKCI, PRKCH, MAPK3, PRKCG, CAMK2G

Caption: Proposed UT-associated signaling pathways. Activated UTs are known to recruit Gαq/11 proteins and to signal through different pathways associated with an elevation of intracellular calcium and gene transcription. Nuclear UTs could induce transcription through a pathway involving the production of IP3 that would trigger IP3Rs at the inner nuclear envelop, releasing calcium in the nucleoplasm. This latter event is crucial to initiate transcription through transcription factors such as CREB and DREAM. From Proulx et al. (); Bootman et al. (); Vaudry et al. (); Roskoski (); Tadevosyan et al. ().
Paper: Update on the urotensinergic system: new trends in receptor localization, activation, and drug design. David Chatenet, et al. Front Endocrinol (Lausanne). 2012;3:174. PMC3533682, F5
Pathway figure: Proposed UT-associated signaling pathways
